Possible Homo sapiens genes, matched automatically to the figure's text: PSMA1, PSMA2, PSMA3, PSMA4, PSMA5, PSMA6, PSMA7, PSMA8, PSMB1, PSMB10, PSMB2, PSMB3, PSMB4, PSMB5, PSMB6, PSMB7, PSMB8, PSMB9, PSMC1, PSMC2, PSMC3, PSMC4, PSMC5, PSMC6, PSMD1, PSMD10, PSMD11, PSMD12, PSMD13, PSMD14, PSMD2, PSMD3, PSMD4, PSMD5, PSMD6, PSMD7, PSMD8, PSMD9, PSME1, PSME2, PSME3, PSMF1, SEM1, USP5, CDKN2A, H3P10, CDKN1A, TCEAL1, NSG1, H3P16, IFI27, ZNRD2, DCTN6, TMED7, H3P23, STAT3, JAK1, JAK2, JAK3, TYK2, VEGFA, VEGFB, VEGFC, VEGFD, PGF, CDH1, FZR1, PTK2

Caption: Model of the possible contributions of JAK1, 2/STAT3 signaling pathway in CRC development. Proteasome-mediated proteolysis promotes dephosphorylation of the JAK2 kinase and, consequently, negatively regulates JAK/STAT3 signaling in CRC. Other unknown mechanisms may also have been involved in this process. Furthermore, JAK1, 2/STAT3 signaling is implicated in many areas of tumor progression, including cell growth, survival, invasion, and migration by regulation of gene expressions, such as Bcl-2, p16ink4a, p21waf1/cip1, and p27kip1, E-cadherin, VEGF, and MMPs. Additionally, FAK may be a component of the JAK pathway and a downstream of JAK, which may exert its oncogenic effects through interaction with other signal transduction pathways.
Paper: Inhibition of JAK1, 2/STAT3 Signaling Induces Apoptosis, Cell Cycle Arrest, and Reduces Tumor Cell Invasion in Colorectal Cancer Cells. Hua Xiong, et al. Neoplasia. 2008 Mar;10(3):287-297. PMC2259457, F6
Pathway figure: The possible contributions of JAK1, 2/STAT3 signaling pathway in CRC development
